Enzyme: TRPM7 (transient receptor potential cation channel subfamily M member 7)
Species: Homo sapiens
Database: iPTMnet

Substrates (phosphorylation sites) (2):
- EEF2K (eukaryotic elongation factor 2 kinase): S78 (neXtProt); S78 (UniProt); PMID 21112387
- ANXA1 (annexin A1): S5 (HPRD); S5 (SIGNOR); S5 (UniProt); PMID 15485879, 20068231, 24103589
